Ortholog: N-acylneuraminate/3-deoxy-D-glycero-D-galacto-nononate cytidylyltransferase
KEGG ortholog K21749
Symbol: CMAS
EC: 2.7.7.43, 2.7.7.92

Reactions catalysed
  CTP + N-Acetylneuraminate <=> Diphosphate + CMP-N-acetylneuraminate (R01117)
  CTP + N-Glycoloyl-neuraminate <=> Diphosphate + CMP-N-glycoloylneuraminate (R04215)
  CTP + 3-Deoxy-D-glycero-D-galacto-non-2-ulopyranosonate <=> Diphosphate + CMP-3-deoxy-D-glycero-D-galacto-non-2-ulopyranosonate (R11441)

Pathways
  O-Antigen nucleotide sugar biosynthesis (map00541)
  Metabolic pathways (map01100)
  Biosynthesis of nucleotide sugars (map01250)

Modules
  CMP-Neu5Ac/Neu5Gc biosynthesis, animals, UDP-GlcNAc => CMP-Neu5Ac => CMP-Neu5Gc (M00955)

Functional classification
  Enzymes > 2. Transferases > 2.7  Transferring phosphorus-containing groups > 2.7.7  Nucleotidyltransferases > 2.7.7.43  N-acylneuraminate cytidylyltransferase
  Enzymes > 2. Transferases > 2.7  Transferring phosphorus-containing groups > 2.7.7  Nucleotidyltransferases > 2.7.7.92  3-deoxy-D-glycero-D-galacto-nonulopyranosonate cytidylyltransferase

Genes in model organisms
  Homo sapiens (human): CMAS
  Mus musculus (house mouse): Cmas
  Drosophila melanogaster (fruit fly): Csas
  Rattus norvegicus (rat): Cmas
  Danio rerio (zebrafish): cmasb, cmasa

Cross-references
  GO: 0008781

References
  Munster AK et al. Mammalian cytidine 5'-monophosphate N-acetylneuraminic acid synthetase: a nuclear protein with evolutionarily conserved structural motifs. Proc Natl Acad Sci U S A 95:9140-5 (1998) PMID:9689047
  Nakata D et al. Molecular cloning of a unique CMP-sialic acid synthetase that effectively utilizes both deaminoneuraminic acid (KDN) and N-acetylneuraminic acid (Neu5Ac) as substrates. Glycobiology 11:685-92 (2001) doi:10.1093/glycob/11.8.685
